Target: CFP
Organism: Homo sapiens
Identifier: P27918
Protein name: Properdin

Regulation collected from pathway and interaction resources:
- Signalling regulators without a cited paper, each activates CFP: LBR, MLC1 [Wang]
- Binding partners, no direction known: C3 [BioGRID, HINT, HPRD; PMID 11513971, 3421908, 24797388, 31507604, 31552043, 36173177]; CFB [HINT, HPRD, SPIKE; PMID 10861231, 31507604, 36173177, 3140783, 16189514]; FKBP6 [HuRI, IntAct; PMID 32296183]; SPAG8 [HuRI, IntAct; PMID 32296183]

Intercellular roles and location: extracellular, intracellular, ligand, secreted